A KEGG ortholog group

[Pathways]
* Protein export (map03060)
* Bacterial secretion system (map03070)

[Functional classification]
* KEGG Orthology (KO) > Brite Hierarchies > Protein families: signaling and cellular processes > Secretion system
* Secretion system > Sec (secretion) system > Prokaryotic Sec-SRP core components

Name of this ortholog: preprotein translocase subunit SecD
KEGG ortholog K03072
Symbol: secD

[Genes in model organisms]
* Escherichia coli K-12 MG1655: secD
* Mycobacterium tuberculosis H37Rv: secD
* Pseudomonas aeruginosa PAO1: secD
* Synechocystis sp. PCC 6803: secD

[Cross-references]
* COG: COG0342
* TC: 2.A.6.4 3.A.5.2 3.A.5.7

[References]
* Flower AM. The SecY translocation complex: convergence of genetics and structure. Trends Microbiol 15:203-10 (2007) doi:10.1016/j.tim.2007.03.001
* Tsukazaki T et al. Structure and function of a membrane component SecDF that enhances protein export. Nature 474:235-8 (2011) doi:10.1038/nature09980
